NKAP: pathway-derived functional interactions
Reactome functional interaction network. Organism: Homo sapiens.

- NKAP acts on [catalysis, shared input] CWF19L2, GCFC2, TFIP11.
- NKAP acts on and is acted on by [catalysis, same complex, shared input] DHX15.
- NKAP is acted on by [catalysis, same complex, shared input] ACIN1, ALYREF, AQR, BCAS2, BUD31, CACTIN, CASC3, CCDC12, CDC40, CDC5L, CHERP, CRNKL1, CTNNBL1, CWC15, CWC22, DDX41, DDX46, DDX5, DHX8, EFTUD2, EIF4A3, FAM32A, FAM50A, FUS, GTF2F1, GTF2F2, HNRNPA1, HNRNPA2B1, HNRNPA3, HNRNPC, HNRNPD, HNRNPF, HNRNPH1, HNRNPH2, HNRNPK, HNRNPL, HNRNPM, HNRNPR, HNRNPU, HSPA8, ISY1, MAGOH, MAGOHB, NCBP1, NCBP2, PCBP1, PCBP2, PHF5A, PLRG1, PNN, POLR2A, POLR2B, POLR2C, POLR2D, POLR2E, POLR2F, POLR2G, POLR2H, POLR2I, POLR2J, POLR2K, POLR2L, PPIE, PPIG, PPIL1, PPIL3, PPWD1, PQBP1, PRCC, PRKRIP1, PRPF19, PRPF8, PTBP1, PUF60, RBM10, RBM17, RBM22, RBM8A, RBMX, RNPS1, SAP18, SDE2, SLU7, SMNDC1, SNRNP200, SNRNP40, SNRPA1, SNRPB, SNRPB2, SNRPD1, SNRPD2, SNRPD3, SNRPE, SNRPF, SNRPG, SNRPN, SNW1, SRRM1, SRRM2, SRRT, SRSF1, SRSF10, SRSF11, SRSF12, SRSF2, SRSF3, SRSF4, SRSF5, SRSF6, SRSF7, SRSF8, SRSF9, STEEP1, SYF2, TRA2B, U2SURP, UPF3B, WBP11, XAB2, YBX1, ZNF830.
- NKAP is acted on by [catalysis, shared input] DDX39B, MTREX, PPIL2, PPIL4, PRPF18.
- NKAP is functionally linked, without direction, to [same complex, shared input] C9ORF78, LENG1.